A-kinase anchor protein 3
KEGG ortholog K16520
Symbol: AKAP3

[Diseases]
- Spermatogenic failure (H01282)

[Functional classification]
- KEGG Orthology (KO) > Brite Hierarchies > Protein families: signaling and cellular processes > Cilium and associated proteins
- Cilium and associated proteins > Motile cilia and associated proteins > Sperm associated proteins

[Genes in model organisms]
- Homo sapiens (human): AKAP3
- Mus musculus (house mouse): Akap3
- Rattus norvegicus (rat): Akap3

[References]
- Sharma S et al. A-kinase anchoring protein 3 messenger RNA expression correlates with poor prognosis in epithelial ovarian cancer. Gynecol Oncol 99:183-8 (2005) PMID:16005946
